Edil3: innate immunity interactions
Curated in InnateDB. Organism: Mus musculus.

Complex of 45 interactors (physical association; Oasl1 dna, Irf7 dna, Fgl2 dna, Ccl5 dna, Edil3 dna, Hist1h2bb dna, Il10 dna, Rsad2 dna, Ccrn4l dna, Mx1 dna, Cd72 dna, Ifih1 dna, Cmpk2 dna, Zfp583 dna, Cbr2 dna, Oas3 dna, Mx2 dna, Gpr85 dna, Ifi27l2a dna, Bank1 dna, Olfr1230 dna, Oasl2 dna, Il27 dna, Stard6 dna, Ddx60 dna, Ddhd1 dna, Nusap1 dna, Nt5c3 dna, Rtp4 dna, Mrto4 dna, Cenpw dna, Htr2a dna, Siglec1 dna, Fbxo39 dna, Rad51 dna, Usp18 dna, Cdkn2c dna, Rdh14 dna, Plk1 dna, Ddx58 dna, Gm5129 dna, Dhx58 dna). chromatin immunoprecipitation assay, macrophage, bone marrow, PMID 22982991